Tranpsort, Inner Membrane in Escherichia coli O83:H1 str. NRG 857C
Subsystem of iNRG857_1313, a genome-scale metabolic model of Escherichia coli O83:H1 str. NRG 857C. It holds 1 reaction and 1 gene.

1. L-galactonate transport via proton symport (periplasm)
   L-Galactonate [periplasm] + H+ [periplasm] → L-Galactonate [cytosol] + H+ [cytosol]
   Genes: NRG857_19795